Pathway figure: Autoantibody-Specific Signalling in Pemphigus
Paper: Autoantibody-Specific Signalling in Pemphigus. Thomas Schmitt, et al. Front Med (Lausanne). 2021;8:701809. PMC8381052, F4
Text mining of the figure suggests these Homo sapiens genes: RACK1, RHOA, PLCG1, DSG1, ERBIN, SHOC2
Text mining of the figure suggests these Mus musculus genes: Rack1, Rhoa, Plcg1, Erbin, Shoc2, ras

Caption: Schematic depiction of specifically Dsg1-dependent signalling mechanisms (grey RhoA complex represents a potential rescue pathway). The specific target of Erk1/2-Elk1 is not known.
